ERBIN: pathway-derived functional interactions
Reactome functional interaction network. Organism: Homo sapiens.

- ERBIN inhibits (-) [inhibition, shared input] BTC, EGF, EGFR, ERBB3, ERBB4, EREG, HBEGF, NRG1, NRG2, NRG4.
- ERBIN is acted on by [catalysis] CUL5, STUB1.
- ERBIN is functionally linked, without direction, to [same complex, same reaction, shared input] CDC37, ERBB2, HSP90AA1.
- ERBIN is functionally linked, without direction, to [same complex, shared input] RPS27A, UBA52, UBB, UBC.